Dapk1: innate immunity interactions
Curated in InnateDB. Organism: Mus musculus.

- Dapk1 interacts with Cebpb (physical association; Dapk1 dna). chromatin immunoprecipitation assays, embryonic fibroblast cell line, PMID 18250155; chromatin immunoprecipitation assay, fibroblast, embryonic fibroblast cell line, PMID 18339625
- Dapk1 interacts with Med1 (physical association; Dapk1 dna). chromatin immunoprecipitation assay, fibroblast, embryonic fibroblast cell line, PMID 18339625